Hydrogen Peroxide (part 7 of 7)
Mus musculus, Comparative Toxicogenomics Database, MeSH D006861

- Hydrogen Peroxide results in increased positive regulation of NAD(P)H oxidase activity, in 3T3-L1 Cells (PMID 30710622)
- endotoxin, Escherichia coli inhibits the reaction [Hydrogen Peroxide results in increased positive regulation of necrotic cell death], in Bone Marrow, Macrophages (PMID 30502458)
- endotoxin, Escherichia coli promotes the reaction [PARP1 gene mutant form inhibits the reaction [Hydrogen Peroxide results in increased positive regulation of necrotic cell death]], in Bone Marrow, Macrophages (PMID 30502458)
- Hydrogen Peroxide results in increased positive regulation of necrotic cell death, in Peritoneum, Epithelial Cells, Cells, Cultured (PMID 24130165)
- Hydrogen Peroxide results in increased positive regulation of necrotic cell death, in Bone Marrow, Macrophages (PMID 30502458)
- PARP1 gene mutant form inhibits the reaction [Hydrogen Peroxide results in increased positive regulation of necrotic cell death], in Bone Marrow, Macrophages (PMID 30502458)
- Hydrogen Peroxide results in increased positive regulation of NF-kappaB transcription factor activity, in Prostate, Cell Line (PMID 24558376)
- [Hydrogen Peroxide results in increased positive regulation of NF-kappaB transcription factor activity] which results in decreased regulation of genetic imprinting, in Prostate, Cell Line (PMID 24558376)
- [[Hydrogen Peroxide results in increased positive regulation of NF-kappaB transcription factor activity] which results in decreased regulation of genetic imprinting] which results in increased expression of IGF2 mRNA, in Prostate, Cell Line (PMID 24558376)
- NFKBIA gene mutant form inhibits the reaction [[Hydrogen Peroxide results in increased positive regulation of NF-kappaB transcription factor activity] which results in decreased regulation of genetic imprinting], in Prostate, Cell Line (PMID 24558376)
- Acetylcysteine inhibits the reaction [Hydrogen Peroxide results in increased positive regulation of p38MAPK cascade], in Cerebral Cortex, Neurons, Cells, Cultured (PMID 19038359)
- Hydrogen Peroxide results in increased positive regulation of p38MAPK cascade, in NIH 3T3 Cells (PMID 16386719)
- Hydrogen Peroxide results in increased positive regulation of p38MAPK cascade, in Cerebral Cortex, Neurons, Cells, Cultured (PMID 19038359)
- N-acetyl-Cys-Gly-Pro-Cys-amide inhibits the reaction [Hydrogen Peroxide results in increased positive regulation of p38MAPK cascade], in NIH 3T3 Cells (PMID 16386719)
- N-acetyl glycine cysteine amide inhibits the reaction [Hydrogen Peroxide results in increased positive regulation of p38MAPK cascade], in NIH 3T3 Cells (PMID 16386719)
- Hydrogen Peroxide results in increased positive regulation of programmed necrotic cell death, in Cell Line, Testis, Leydig Cells (PMID 35112789)
- necrostatin-1 inhibits the reaction [Hydrogen Peroxide results in increased positive regulation of programmed necrotic cell death], in Cell Line, Testis, Leydig Cells (PMID 35112789)
- Phycocyanin inhibits the reaction [Hydrogen Peroxide results in increased positive regulation of programmed necrotic cell death], in Cell Line, Testis, Leydig Cells (PMID 35112789)
- Reactive Oxygen Species promotes the reaction [Hydrogen Peroxide results in increased positive regulation of programmed necrotic cell death], in Cell Line, Testis, Leydig Cells (PMID 35112789)
- Acetylcysteine inhibits the reaction [Hydrogen Peroxide results in increased positive regulation of reactive oxygen species biosynthetic process], in Cerebral Cortex, Neurons, Cells, Cultured (PMID 19038359)
- [Asbestos, Crocidolite results in increased positive regulation of reactive oxygen species biosynthetic process] which results in increased secretion of Hydrogen Peroxide, in Macrophages, Peritoneal, Cells, Cultured (PMID 26938529)
- Deferoxamine inhibits the reaction [Hydrogen Peroxide results in increased positive regulation of reactive oxygen species biosynthetic process], in Intestinal Mucosa, Cell Line (PMID 26187750)
- GPNMB protein promotes the reaction [Hydrogen Peroxide results in increased positive regulation of reactive oxygen species biosynthetic process], in Lung, Epithelial Cells, Cell Line (PMID 38166464)
- Grape Seed Proanthocyanidins inhibits the reaction [Hydrogen Peroxide results in increased positive regulation of reactive oxygen species biosynthetic process], in Osteoblasts, Cell Line (PMID 25242411)
- Grape Seed Proanthocyanidins inhibits the reaction [[Hydrogen Peroxide results in increased positive regulation of reactive oxygen species biosynthetic process] which results in increased abundance of Superoxides], in Osteoblasts, Cell Line, Mitochondria (PMID 25242411)
- GW 4064 inhibits the reaction [Hydrogen Peroxide results in increased positive regulation of reactive oxygen species biosynthetic process], in Hepatocytes, Cells, Cultured (PMID 25496033)
- Hydrogen Peroxide results in increased positive regulation of reactive oxygen species biosynthetic process, in Osteoblasts, Cell Line (PMID 25242411)
- Hydrogen Peroxide results in increased positive regulation of reactive oxygen species biosynthetic process, in Melanocytes, Cell Line, Tumor (PMID 26867644)
- Hydrogen Peroxide results in increased positive regulation of reactive oxygen species biosynthetic process, in Intestinal Mucosa, Cell Line (PMID 26187750)
- Hydrogen Peroxide results in increased positive regulation of reactive oxygen species biosynthetic process, in Cerebral Cortex, Neurons, Cells, Cultured (PMID 19038359)
- Hydrogen Peroxide results in increased positive regulation of reactive oxygen species biosynthetic process, in Hepatocytes, Cells, Cultured (PMID 25496033)
- Hydrogen Peroxide results in increased positive regulation of reactive oxygen species biosynthetic process, in RAW 264.7 Cells (PMID 27693598, 31966594)
- Hydrogen Peroxide results in increased positive regulation of reactive oxygen species biosynthetic process, in 3T3-L1 Cells (PMID 30710622)
- Hydrogen Peroxide results in increased positive regulation of reactive oxygen species biosynthetic process, in Muscle, Skeletal, Muscle Cells, Cell Line (PMID 34302933)
- Hydrogen Peroxide results in increased positive regulation of reactive oxygen species biosynthetic process, in Cell Line, Testis, Leydig Cells (PMID 35112789)
- Hydrogen Peroxide results in increased positive regulation of reactive oxygen species biosynthetic process, in Lung, Epithelial Cells, Cell Line (PMID 38166464)
- [Hydrogen Peroxide results in increased positive regulation of reactive oxygen species biosynthetic process] which results in increased abundance of Superoxides, in Osteoblasts, Cell Line, Mitochondria (PMID 25242411)
- [lanthanum chloride results in increased positive regulation of reactive oxygen species biosynthetic process] which results in increased abundance of Hydrogen Peroxide, in Lung (PMID 24142884)
- necrostatin-1 inhibits the reaction [Hydrogen Peroxide results in increased positive regulation of reactive oxygen species biosynthetic process], in Cell Line, Testis, Leydig Cells (PMID 35112789)
- Phycocyanin inhibits the reaction [Hydrogen Peroxide results in increased positive regulation of reactive oxygen species biosynthetic process], in Cell Line, Testis, Leydig Cells (PMID 35112789)
- protosappanin A inhibits the reaction [Hydrogen Peroxide results in increased positive regulation of reactive oxygen species biosynthetic process], in RAW 264.7 Cells (PMID 31966594)
- Resveratrol inhibits the reaction [Hydrogen Peroxide results in increased positive regulation of reactive oxygen species biosynthetic process], in Intestinal Mucosa, Cell Line (PMID 26187750)
- salicylaldehyde isonicotinoyl hydrazone inhibits the reaction [Hydrogen Peroxide results in increased positive regulation of reactive oxygen species biosynthetic process], in Intestinal Mucosa, Cell Line (PMID 26187750)
- secoisolariciresinol diglucoside inhibits the reaction [[Asbestos, Crocidolite results in increased positive regulation of reactive oxygen species biosynthetic process] which results in increased secretion of Hydrogen Peroxide], in Macrophages, Peritoneal, Cells, Cultured (PMID 26938529)
- sodium boranocarbonate inhibits the reaction [Hydrogen Peroxide results in increased positive regulation of reactive oxygen species biosynthetic process], in Intestinal Mucosa, Cell Line (PMID 26187750)
- caffeic acid phenethyl ester inhibits the reaction [Hydrogen Peroxide affects positive regulation of reactive oxygen species metabolic process], in Lung, Fibroblasts, Cell Line (PMID 23570914)
- Hydrogen Peroxide affects positive regulation of reactive oxygen species metabolic process, in Lung, Fibroblasts, Cell Line (PMID 23570914)
- NFE2L2 protein affects the reaction [Hydrogen Peroxide affects positive regulation of reactive oxygen species metabolic process], in Lung, Fibroblasts, Cell Line (PMID 23570914)
- Grape Seed Proanthocyanidins inhibits the reaction [Hydrogen Peroxide results in increased positive regulation of release of cytochrome c from mitochondria], in Osteoblasts, Cell Line (PMID 25242411)
- Hydrogen Peroxide results in increased positive regulation of release of cytochrome c from mitochondria, in Osteoblasts, Cell Line (PMID 25242411)
- Hydrogen Peroxide results in increased proteasome core complex, in Embryo, Mammalian, Fibroblasts (PMID 22308036)
- [Hydrogen Peroxide results in increased proteasome core complex] which results in increased expression of PSMB1 protein, in Embryo, Mammalian, Fibroblasts (PMID 22308036)
- NFE2L2 protein affects the reaction [Hydrogen Peroxide results in increased proteasome core complex], in Embryo, Mammalian, Fibroblasts (PMID 22308036)
- NFE2L2 protein affects the reaction [[Hydrogen Peroxide results in increased proteasome core complex] which results in increased expression of PSMB1 protein], in Embryo, Mammalian, Fibroblasts (PMID 22308036)
- Hydrogen Peroxide results in increased protein import into nucleus, in Hippocampus, Cell Line, Transformed (PMID 26447207)
- [Hydrogen Peroxide results in increased protein import into nucleus] which results in increased import of RELA protein, in Hippocampus, Cell Line, Transformed (PMID 26447207)
- SN50 peptide inhibits the reaction [[Hydrogen Peroxide results in increased protein import into nucleus] which results in increased import of RELA protein], in Hippocampus, Cell Line, Transformed (PMID 26447207)
- DUSP5 protein inhibits the reaction [Hydrogen Peroxide results in increased protein lipidation involved in autophagosome assembly], in Myocytes, Cardiac (PMID 34740634)
- epigallocatechin gallate inhibits the reaction [Hydrogen Peroxide results in increased protein lipidation involved in autophagosome assembly], in Myocytes, Cardiac (PMID 34740634)
- Hydrogen Peroxide results in increased protein lipidation involved in autophagosome assembly, in Myocytes, Cardiac (PMID 34740634)
- [1,2-dithiol-3-thione results in increased activity of NFE2L2 protein] inhibits the reaction [Hydrogen Peroxide results in increased protein oxidation], in Embryonic Structures (PMID 22495766)
- chrysoeriol inhibits the reaction [Hydrogen Peroxide results in increased protein oxidation], in Osteoblasts, Cell Line (PMID 20981859)
- Hydrogen Peroxide results in increased protein oxidation, in Embryonic Structures (PMID 22495766)
- Hydrogen Peroxide results in increased protein oxidation, in Osteoblasts, Cell Line (PMID 20981859)
- endotoxin, Escherichia coli inhibits the reaction [Hydrogen Peroxide results in increased protein poly-ADP-ribosylation], in Bone Marrow, Macrophages (PMID 30502458)
- Hydrogen Peroxide results in increased protein poly-ADP-ribosylation, in Mesenchymal Stem Cells, Cells, Cultured (PMID 26492236)
- Hydrogen Peroxide results in increased protein poly-ADP-ribosylation, in Osteoblasts, Cell Line (PMID 26492236)
- Hydrogen Peroxide results in increased protein poly-ADP-ribosylation, in Bone Marrow, Macrophages (PMID 30502458)
- Hydrogen Peroxide results in increased protein poly-ADP-ribosylation, in Photoreceptor Cells, Vertebrate, Cell Line (PMID 31494107)
- Hydrogen Peroxide results in increased protein poly-ADP-ribosylation, in Retina (PMID 31494107)
- Hydrogen Peroxide results in increased protein poly-ADP-ribosylation, in Myoblasts, Cell Line, Transformed (PMID 26218895)
- N-(oxo-5,6-dihydrophenanthridin-2-yl)-N,N-dimethylacetamide hydrochloride inhibits the reaction [Hydrogen Peroxide results in increased protein poly-ADP-ribosylation], in Mesenchymal Stem Cells, Cells, Cultured (PMID 26492236)
- N-(oxo-5,6-dihydrophenanthridin-2-yl)-N,N-dimethylacetamide hydrochloride inhibits the reaction [Hydrogen Peroxide results in increased protein poly-ADP-ribosylation], in Osteoblasts, Cell Line (PMID 26492236)
- N-(oxo-5,6-dihydrophenanthridin-2-yl)-N,N-dimethylacetamide hydrochloride inhibits the reaction [Hydrogen Peroxide results in increased protein poly-ADP-ribosylation], in Photoreceptor Cells, Vertebrate, Cell Line (PMID 31494107)
- N-(oxo-5,6-dihydrophenanthridin-2-yl)-N,N-dimethylacetamide hydrochloride inhibits the reaction [Hydrogen Peroxide results in increased protein poly-ADP-ribosylation], in Retina (PMID 31494107)
- N-(oxo-5,6-dihydrophenanthridin-2-yl)-N,N-dimethylacetamide hydrochloride inhibits the reaction [Hydrogen Peroxide results in increased protein poly-ADP-ribosylation], in Myoblasts, Cell Line, Transformed (PMID 26218895)
- PARP1 gene mutant form inhibits the reaction [Hydrogen Peroxide results in increased protein poly-ADP-ribosylation], in Bone Marrow, Macrophages (PMID 30502458)
- benzyloxycarbonylleucyl-leucyl-leucine aldehyde inhibits the reaction [Hydrogen Peroxide results in increased proteolysis], in Embryo, Mammalian, Fibroblasts (PMID 22308036)
- Hydrogen Peroxide results in increased proteolysis, in Embryo, Mammalian, Fibroblasts (PMID 22308036)
- lactacystin inhibits the reaction [Hydrogen Peroxide results in increased proteolysis], in Embryo, Mammalian, Fibroblasts (PMID 22308036)
- NFE2L2 protein affects the reaction [Hydrogen Peroxide results in increased proteolysis], in Embryo, Mammalian, Fibroblasts (PMID 22308036)
- Tretinoin inhibits the reaction [Hydrogen Peroxide results in increased proteolysis], in Embryo, Mammalian, Fibroblasts (PMID 22308036)
- Hydrogen Peroxide results in increased pyrimidine nucleoside biosynthetic process, in Embryo, Mammalian, Fibroblasts (PMID 27119504)
- TRP73 protein affects the reaction [Hydrogen Peroxide results in increased pyrimidine nucleoside biosynthetic process], in Embryo, Mammalian, Fibroblasts (PMID 27119504)
- Hydrogen Peroxide results in increased pyrimidine nucleotide biosynthetic process, in Embryo, Mammalian, Fibroblasts (PMID 27119504)
- TRP73 protein affects the reaction [Hydrogen Peroxide results in increased pyrimidine nucleotide biosynthetic process], in Embryo, Mammalian, Fibroblasts (PMID 27119504)
- BACH1 protein affects the reaction [Hydrogen Peroxide results in increased reactive oxygen species biosynthetic process], in Bone and Bones, Cell Line (PMID 31194955)
- caffeic acid inhibits the reaction [Hydrogen Peroxide results in increased reactive oxygen species biosynthetic process], in RAW 264.7 Cells, Macrophages, Intracellular Space (PMID 31306686)
- Chlorogenic Acid inhibits the reaction [Hydrogen Peroxide results in increased reactive oxygen species biosynthetic process], in RAW 264.7 Cells, Macrophages, Intracellular Space (PMID 31306686)
- Gallic Acid inhibits the reaction [Hydrogen Peroxide results in increased reactive oxygen species biosynthetic process], in RAW 264.7 Cells, Macrophages, Intracellular Space (PMID 31306686)
- Hydrogen Peroxide affects reactive oxygen species biosynthetic process, in RAW 264.7 Cells (PMID 31696622)
- [Hydrogen Peroxide affects reactive oxygen species biosynthetic process] which results in increased abundance of Reactive Oxygen Species, in RAW 264.7 Cells (PMID 31696622)
- Hydrogen Peroxide results in increased reactive oxygen species biosynthetic process, in Tumor Cells, Cultured (PMID 27494022)
- Hydrogen Peroxide results in increased reactive oxygen species biosynthetic process, in Ovarian Follicle, Granulosa Cells, Cells, Cultured (PMID 27057282)
- Hydrogen Peroxide results in increased reactive oxygen species biosynthetic process, in Fibroblasts, Cell Line, Transformed (PMID 28533128)
- Hydrogen Peroxide results in increased reactive oxygen species biosynthetic process, in Microglia, Cell Line, Transformed (PMID 28739487)
- Hydrogen Peroxide results in increased reactive oxygen species biosynthetic process, in Bone and Bones, Cell Line (PMID 31194955)
- Hydrogen Peroxide results in increased reactive oxygen species biosynthetic process, in RAW 264.7 Cells, Macrophages, Intracellular Space (PMID 31306686)
- kaempferol inhibits the reaction [Hydrogen Peroxide results in increased reactive oxygen species biosynthetic process], in RAW 264.7 Cells, Macrophages, Intracellular Space (PMID 31306686)
- NFE2L2 protein affects the reaction [BACH1 protein affects the reaction [Hydrogen Peroxide results in increased reactive oxygen species biosynthetic process]], in Bone and Bones, Cell Line (PMID 31194955)
- PI103 inhibits the reaction [Hydrogen Peroxide results in increased reactive oxygen species biosynthetic process], in Tumor Cells, Cultured (PMID 27494022)
- Plant Extracts inhibits the reaction [Hydrogen Peroxide results in increased reactive oxygen species biosynthetic process], in RAW 264.7 Cells, Macrophages, Intracellular Space (PMID 31306686)
- procyanidin B2 inhibits the reaction [Hydrogen Peroxide results in increased reactive oxygen species biosynthetic process], in Ovarian Follicle, Granulosa Cells, Cells, Cultured (PMID 27057282)
- protocatechuic acid inhibits the reaction [Hydrogen Peroxide results in increased reactive oxygen species biosynthetic process], in RAW 264.7 Cells, Macrophages, Intracellular Space (PMID 31306686)
- Quercetin inhibits the reaction [Hydrogen Peroxide results in increased reactive oxygen species biosynthetic process], in Tumor Cells, Cultured (PMID 27494022)
- 6,7-dihydroxyflavone inhibits the reaction [[Hydrogen Peroxide results in increased reactive oxygen species metabolic process] which results in increased abundance of Reactive Oxygen Species], in RAW 264.7 Cells (PMID 38053484)
- 7-hydroxyflavone inhibits the reaction [[Hydrogen Peroxide results in increased reactive oxygen species metabolic process] which results in increased abundance of Reactive Oxygen Species], in RAW 264.7 Cells (PMID 38053484)
- AKR7A5 protein inhibits the reaction [Hydrogen Peroxide results in increased reactive oxygen species metabolic process], in Lung, Cell Line (PMID 24590062)
- [[Cadmium Chloride results in increased abundance of Cadmium] which affects reactive oxygen species metabolic process] which results in increased abundance of Hydrogen Peroxide, in Lung, Macrophages, Mitochondria (PMID 32917723)
- decursin inhibits the reaction [[Streptozocin affects reactive oxygen species metabolic process] which results in increased abundance of Hydrogen Peroxide], in Sciatic Nerve (PMID 39299373)
- decursin inhibits the reaction [[Streptozocin affects reactive oxygen species metabolic process] which results in increased abundance of Hydrogen Peroxide], in Ganglia, Spinal (PMID 39299373)
- decursin inhibits the reaction [[Streptozocin affects reactive oxygen species metabolic process] which results in increased abundance of Hydrogen Peroxide], in Spinal Cord (PMID 39299373)
- Hydrogen Peroxide affects reactive oxygen species metabolic process, in Keratinocytes, Cell Line, Tumor (PMID 26513129)
- Hydrogen Peroxide affects reactive oxygen species metabolic process, in Hippocampus, Cell Line, Transformed (PMID 26447207)
- Hydrogen Peroxide affects reactive oxygen species metabolic process, in NIH 3T3 Cells (PMID 34369038)
- Hydrogen Peroxide affects reactive oxygen species metabolic process, in Lens, Crystalline, Epithelial Cells, Cell Line (PMID 35123994)
- [Hydrogen Peroxide affects reactive oxygen species metabolic process] which results in increased abundance of Reactive Oxygen Species, in Keratinocytes, Cell Line, Tumor (PMID 26513129)
- [Hydrogen Peroxide affects reactive oxygen species metabolic process] which results in increased abundance of Reactive Oxygen Species, in Hippocampus, Cell Line, Transformed (PMID 26447207)
- [Hydrogen Peroxide affects reactive oxygen species metabolic process] which results in increased abundance of Reactive Oxygen Species, in NIH 3T3 Cells (PMID 34369038)
- [Hydrogen Peroxide affects reactive oxygen species metabolic process] which results in increased abundance of Reactive Oxygen Species, in Lens, Crystalline, Epithelial Cells, Cell Line (PMID 35123994)
- Hydrogen Peroxide results in increased reactive oxygen species metabolic process, in Dendritic Cells (PMID 23619996)
- Hydrogen Peroxide results in increased reactive oxygen species metabolic process, in Myoblasts, Cell Line (PMID 24040102)
- Hydrogen Peroxide results in increased reactive oxygen species metabolic process, in Neurons, Cell Line (PMID 23293585)
- Hydrogen Peroxide results in increased reactive oxygen species metabolic process, in Osteoblasts, Cell Line (PMID 25130202)
- Hydrogen Peroxide results in increased reactive oxygen species metabolic process, in RAW 264.7 Cells (PMID 38053484)
- [Hydrogen Peroxide results in increased reactive oxygen species metabolic process] which results in increased abundance of Reactive Oxygen Species, in RAW 264.7 Cells (PMID 38053484)
- myricitrin inhibits the reaction [Hydrogen Peroxide results in increased reactive oxygen species metabolic process], in Osteoblasts, Cell Line (PMID 25130202)
- NAD inhibits the reaction [Hydrogen Peroxide results in increased reactive oxygen species metabolic process], in Myoblasts, Cell Line (PMID 24040102)
- Niacinamide promotes the reaction [Hydrogen Peroxide results in increased reactive oxygen species metabolic process], in Myoblasts, Cell Line (PMID 24040102)
- Resveratrol inhibits the reaction [Hydrogen Peroxide results in increased reactive oxygen species metabolic process], in Myoblasts, Cell Line (PMID 24040102)
- [[sodium arsenite results in increased abundance of Arsenic] which affects reactive oxygen species metabolic process] which results in increased abundance of Hydrogen Peroxide, in Leydig Cells, Cell Line (PMID 35714946)
- [[sodium arsenite results in increased abundance of Arsenic] which affects reactive oxygen species metabolic process] which results in increased abundance of Hydrogen Peroxide, in Sertoli Cells, Cell Line (PMID 35714946)
- splitomicin promotes the reaction [Hydrogen Peroxide results in increased reactive oxygen species metabolic process], in Myoblasts, Cell Line (PMID 24040102)
- [Streptozocin affects reactive oxygen species metabolic process] which results in increased abundance of Hydrogen Peroxide, in Sciatic Nerve (PMID 39299373)
- [Streptozocin affects reactive oxygen species metabolic process] which results in increased abundance of Hydrogen Peroxide, in Ganglia, Spinal (PMID 39299373)
- [Streptozocin affects reactive oxygen species metabolic process] which results in increased abundance of Hydrogen Peroxide, in Spinal Cord (PMID 39299373)
- esculetin inhibits the reaction [Hydrogen Peroxide results in increased regulation of cell size], in B-Lymphocytes, Cells, Cultured (PMID 7928003)
- Hydrogen Peroxide results in increased regulation of cell size, in B-Lymphocytes, Cells, Cultured (PMID 7928003)
- Masoprocol inhibits the reaction [Hydrogen Peroxide results in increased regulation of cell size], in B-Lymphocytes, Cells, Cultured (PMID 7928003)
- Hydrogen Peroxide affects regulation of mitochondrial membrane potential, in Myoblasts, Cell Line, Transformed (PMID 26218895)
- [Hydrogen Peroxide co-treated with Staurosporine] affects regulation of mitochondrial membrane potential, in Neurons, Cell Line (PMID 23293585)
- N-(oxo-5,6-dihydrophenanthridin-2-yl)-N,N-dimethylacetamide hydrochloride inhibits the reaction [Hydrogen Peroxide affects regulation of mitochondrial membrane potential], in Myoblasts, Cell Line, Transformed (PMID 26218895)
- Resveratrol inhibits the reaction [[Hydrogen Peroxide co-treated with Staurosporine] affects regulation of mitochondrial membrane potential], in Neurons, Cell Line (PMID 23293585)
- SIRT1 mutant form inhibits the reaction [Resveratrol inhibits the reaction [[Hydrogen Peroxide co-treated with Staurosporine] affects regulation of mitochondrial membrane potential]], in Neurons, Cell Line (PMID 23293585)
- Hydrogen Peroxide affects regulation of protein phosphorylation, in Photoreceptor Cells, Vertebrate, Cell Line (PMID 31494107)
- N-(oxo-5,6-dihydrophenanthridin-2-yl)-N,N-dimethylacetamide hydrochloride affects the reaction [Hydrogen Peroxide affects regulation of protein phosphorylation], in Photoreceptor Cells, Vertebrate, Cell Line (PMID 31494107)
- [1,2-dithiol-3-thione results in increased activity of NFE2L2 protein] inhibits the reaction [Hydrogen Peroxide affects response to oxidative stress], in Embryonic Structures (PMID 22495766)
- [6-hydroxy-5-((p- sulfophenyl)azo)-2-naphthalenesulfonic acid disodium salt affects response to oxidative stress] which results in increased abundance of Hydrogen Peroxide, in Intestine, Small, Organoids (PMID 33063357)
- Dinoprostone inhibits the reaction [SIRT1 mutant form promotes the reaction [Hydrogen Peroxide results in increased response to oxidative stress]], in Kidney Medulla, Cells (PMID 20335659)
- Gliclazide inhibits the reaction [Hydrogen Peroxide results in increased response to oxidative stress], in Cell Line, Insulin-Secreting Cells (PMID 12646174)
- Hydrogen Peroxide affects response to oxidative stress, in Peritoneum, Macrophages, Cells, Cultured (PMID 8499460)
- Hydrogen Peroxide promotes the reaction [4-(5-(4-chlorophenyl)-3-(trifluoromethyl)-1H-pyrazol-1-yl)benzenesulfonamide results in increased response to oxidative stress], in Kidney Medulla, Cells (PMID 20335659)
- Hydrogen Peroxide results in increased response to oxidative stress, in Cell Line, Insulin-Secreting Cells (PMID 12646174)
- Hydrogen Peroxide results in increased response to oxidative stress, in Brain, Cell Line, Tumor (PMID 19852698)
- Hydrogen Peroxide results in increased response to oxidative stress, in Kidney Tubules, Proximal, Cells, Cultured (PMID 21511693)
- Hydrogen Peroxide results in increased response to oxidative stress, in Mesangial Cells, Cells, Cultured (PMID 17620961)
- Hydrogen Peroxide results in increased response to oxidative stress, in Kidney Medulla, Cells (PMID 20335659)
- Hydrogen Sulfide inhibits the reaction [Hydrogen Peroxide results in increased response to oxidative stress], in Brain, Cell Line, Tumor (PMID 19852698)
- Nicotine promotes the reaction [Hydrogen Peroxide results in increased response to oxidative stress], in Kidney Tubules, Proximal, Cells, Cultured (PMID 21511693)
- Resveratrol inhibits the reaction [Hydrogen Peroxide results in increased response to oxidative stress], in Kidney Medulla, Cells (PMID 20335659)
- SIRT1 mutant form inhibits the reaction [Resveratrol inhibits the reaction [Hydrogen Peroxide results in increased response to oxidative stress]], in Kidney Medulla, Cells (PMID 20335659)
- SIRT1 mutant form promotes the reaction [Hydrogen Peroxide results in increased response to oxidative stress], in Kidney Medulla, Cells (PMID 20335659)
- SRT2183 inhibits the reaction [Hydrogen Peroxide results in increased response to oxidative stress], in Kidney Medulla, Cells (PMID 20335659)
- Telmisartan inhibits the reaction [Hydrogen Peroxide results in increased response to oxidative stress], in Mesangial Cells, Cells, Cultured (PMID 17620961)
- Hydrogen Peroxide results in increased S-adenosylmethionine biosynthetic process, in Embryo, Mammalian, Fibroblasts (PMID 27119504)
- TRP73 protein affects the reaction [Hydrogen Peroxide results in increased S-adenosylmethionine biosynthetic process], in Embryo, Mammalian, Fibroblasts (PMID 27119504)
- Hydrogen Peroxide results in increased superoxide anion generation, in Neurons, Cell Line (PMID 23293585)
- Resveratrol inhibits the reaction [Hydrogen Peroxide results in increased superoxide anion generation], in Neurons, Cell Line (PMID 23293585)
- 6,7-dihydroxyflavone inhibits the reaction [Hydrogen Peroxide results in decreased superoxide dismutase activity], in RAW 264.7 Cells (PMID 38053484)
- 7-hydroxyflavone inhibits the reaction [Hydrogen Peroxide results in decreased superoxide dismutase activity], in RAW 264.7 Cells (PMID 38053484)
- coenzyme Q10 affects the reaction [[Hydrogen Peroxide co-treated with TNFSF11 protein] affects superoxide dismutase activity], in RAW 264.7 Cells (PMID 33754447)
- [Hydrogen Peroxide co-treated with TNFSF11 protein] affects superoxide dismutase activity, in RAW 264.7 Cells (PMID 33754447)
- Hydrogen Peroxide results in decreased superoxide dismutase activity, in RAW 264.7 Cells (PMID 31696622, 38053484)
